SPAG16: innate immunity interactions
Curated in InnateDB. Organism: Homo sapiens.

SOX5 interacts with SPAG16 (transcriptional regulation; SPAG16 dna). chromatin immunoprecipitation assay, epithelial cell, bronchial epithelial cell line, PMID 28137312